Curated chemical-gene interactions, Comparative Toxicogenomics Database
Organism: Cricetulus griseus

Interactions in context:
- PRKD1 mutant form inhibits the reaction [the compound results in increased uptake of Calcium] (PMID 15471852)

Compound: Capsaicin (MeSH D002211)
